Relations of Homo sapiens GNAI1 in NCI Pathway Interaction Database, through Pathway Commons
These relations were computed from reaction records, so a cited paper may support only one of the underlying steps.

GNAI1 catalyses a step that follows the step catalysed by AGT [PMID 1883394, 8125934, 9846481, 10677043, 11287959, 11355880 and 11 more]; PTP4A3 [PMID 1883394, 8125934, 9846481, 10677043, 11287959, 11355880 and 11 more].